Organism: Homo sapiens
Location: Cell membrane; Single-pass type I membrane protein
General function: Involved in calcium ion binding
Specific function: Potential calcium-dependent cell-adhesion protein. May be involved in the establishment and maintenance of specific neuronal connections in the brain
Domains: Cadherin (PF00028), Cadherin_2 (PF08266)

## Associated metabolites
Calcium

## Gene Ontology
Component: cell part; membrane; plasma membrane
Function: ion binding; cation binding; metal ion binding; binding; calcium ion binding
Process: cellular process; cell adhesion; cell-cell adhesion; homophilic cell adhesion

## References
PMID 15489334, PMID 9205841, PMID 10380929

Protein: Protocadherin gamma-A8 (gene PCDHGA8, UniProt Q9Y5G5, HMDBP07917, locus 5q31); also called PCDH-gamma-A8